# Guanine nucleotide-binding protein subunit beta-5 (GNB5, UniProt O14775)

Organism: Homo sapiens

## Regulation
Mu-type opioid receptor activates (+) Guanine nucleotide-binding protein subunit beta-5
Guanine nucleotide-binding protein subunit beta-5 activates (+) potassium voltage-gated channel subfamily J
Guanine nucleotide-binding protein subunit beta-5 inhibits (-) calcium voltage-gated channel subunit alpha
Guanine nucleotide-binding protein subunit beta-5 inhibits (-) Adenylate Cyclase 
Guanine nucleotide-binding protein subunit beta-5 inhibits (-) Adenylyl cyclase
Guanine nucleotide-binding protein subunit beta-5 inhibits (-) Adenylyl cyclase complex
Guanine nucleotide-binding protein subunit beta-5 inhibits (-) vesicular inhibitory amino acid transporter
Guanine nucleotide-binding protein subunit beta-5 inhibits (-) t-SNARE domain-containing protein 1

## Function
Guanine nucleotide-binding proteins (G proteins) are involved as a modulator or transducer in various transmembrane signaling systems. The beta and gamma chains are required for the GTPase activity, for replacement of GDP by GTP, and for G protein- effector interaction